Organism: Mus musculus
Source: TRRUST v2
Content: regulatory links found by sentence-based text mining and checked by hand

Activated targets (1):
- Bglap2 (bone gamma-carboxyglutamate protein 2): PMID 17439944

Transcription factor: Ifi204 (interferon activated gene 204)
